(6E)-8-oxogeraniol + NAD(+) = (6E)-8-oxogeranial + NADH + H(+)
Rhea reaction RHEA:58852

Left side:
- (6E)-8-oxogeraniol: CHEBI:64236; formula C10H16O2, charge 0; SMILES C/C(C=O)=C\CC/C(C)=C/CO
- NAD(+) [NAD(1−)]: CHEBI:57540; formula C21H26N7O14P2, charge -1; SMILES NC(=O)c1ccc[n+]([C@@H]2O[C@H](COP(=O)([O-])OP(=O)([O-])OC[C@H]3O[C@@H](n4cnc5c(N)ncnc54)[C@H](O)[C@@H]3O)[C@@H](O)[C@H]2O)c1
Right side:
- (6E)-8-oxogeranial: CHEBI:64239; formula C10H14O2, charge 0; SMILES C/C(C=O)=C\CC/C(C)=C/C=O
- NADH [NADH(2−)]: CHEBI:57945; formula C21H27N7O14P2, charge -2; SMILES NC(=O)C1=CN([C@@H]2O[C@H](COP(=O)([O-])OP(=O)([O-])OC[C@H]3O[C@@H](n4cnc5c(N)ncnc54)[C@H](O)[C@@H]3O)[C@@H](O)[C@H]2O)C=CC1
- H(+) [hydron]: CHEBI:15378; formula H, charge 1; SMILES [H+]
Reaction SMILES (left to right): C/C(C=O)=C\CC/C(C)=C/CO.NC(=O)C1=CC=C[N+]([C@@H]2O[C@H](COP(=O)([O-])OP(=O)([O-])OC[C@H]3O[C@@H](N4C=NC5=C4N=CN=C5N)[C@H](O)[C@@H]3O)[C@@H](O)[C@H]2O)=C1>>C/C(C=O)=C\CC/C(C)=C/C=O.NC(=O)C1=CN([C@@H]2O[C@H](COP(=O)([O-])OP(=O)([O-])OC[C@H]3O[C@@H](N4C=NC5=C4N=CN=C5N)[C@H](O)[C@@H]3O)[C@@H](O)[C@H]2O)C=CC1.[H+]
Status: approved, chemically balanced.

Enzymes curated in Swiss-Prot (1 proteins, 1 organisms):
- Catharanthus roseus (Madagascar periwinkle) (Vinca rosea): 8HGO, 8-hydroxygeraniol oxidoreductase (W8JWV8; physiological direction left-to-right and right-to-left; experimental; PMID:24710322)

Literature: PMID:24710322
